QRFP
Organism: Homo sapiens
Protein name: Orexigenic neuropeptide QRFP

Receptors in cell-cell communication lists:
QRFPR (Pyroglutamylated RF-amide peptide receptor): listed by Baccin 2019 (via LIANA), CellChatDB (via LIANA), CellChatDB v2, CellPhoneDB (via LIANA), CellPhoneDB v5, CellTalkDB, Cellinker (via LIANA), ConnectomeDB2025, Guide to Pharmacology (via LIANA), LIANA consensus, LRdb, NicheNet v1, NicheNet v2, OmniPath ligrecextra, Pavlicev 2017, Ramilowski 2015, connectomeDB2020, iTALK; QRFP signalling; secreted signaling; ligand-receptor; secreted ligand; literature supported; stimulation; PMID 25386115, 12714592, 16500002, 23396314, 38897996, 14657341
P2RY14 (P2Y purinoceptor 14): listed by Baccin 2019 (via LIANA), Cellinker (via LIANA), EMBRACE (via LIANA), LIANA consensus, LRdb, NicheNet v1, NicheNet v2, OmniPath ligrecextra, Ramilowski 2015, connectomeDB2020, iTALK; secreted ligand; literature supported; stimulation; PMID 12714592
NPFFR1 (Neuropeptide FF receptor 1): listed by ConnectomeDB2025, NicheNet v1; predicted; PMID 23911743
NPFFR2 (Neuropeptide FF receptor 2): listed by ConnectomeDB2025, NicheNet v1; predicted; PMID 23911743
ADRA1A (Alpha-1A adrenergic receptor): listed by NicheNet v1; predicted
ADRA1B (Alpha-1B adrenergic receptor): listed by NicheNet v1; predicted
ADRA1D (Alpha-1D adrenergic receptor): listed by NicheNet v1; predicted
AGTR1 (Type-1 angiotensin II receptor): listed by NicheNet v1; predicted
AVPR1A (Vasopressin V1a receptor): listed by NicheNet v1; predicted
AVPR1B (Vasopressin V1b receptor): listed by NicheNet v1; predicted
BDKRB1 (B1 bradykinin receptor): listed by NicheNet v1; predicted
BDKRB2 (B2 bradykinin receptor): listed by NicheNet v1; predicted
CASR (Extracellular calcium-sensing receptor): listed by NicheNet v1; predicted
CCKAR (Cholecystokinin receptor type A): listed by NicheNet v1; predicted
CCKBR (Gastrin/cholecystokinin type B receptor): listed by NicheNet v1; predicted
CHRM1 (Muscarinic acetylcholine receptor M1): listed by NicheNet v1; predicted
CHRM3 (Muscarinic acetylcholine receptor M3): listed by NicheNet v1; predicted
CHRM5 (Muscarinic acetylcholine receptor M5): listed by NicheNet v1; predicted
CYSLTR1 (Cysteinyl leukotriene receptor 1): listed by NicheNet v1; predicted
CYSLTR2 (Cysteinyl leukotriene receptor 2): listed by NicheNet v1; predicted
EDNRA (Endothelin-1 receptor): listed by NicheNet v1; predicted
EDNRB (Endothelin receptor type B): listed by NicheNet v1; predicted
F2R (Proteinase-activated receptor 1): listed by NicheNet v1; predicted
F2RL1 (Proteinase-activated receptor 2): listed by NicheNet v1; predicted
F2RL2 (Proteinase-activated receptor 3): listed by NicheNet v1; predicted
F2RL3 (Proteinase-activated receptor 4): listed by NicheNet v1; predicted
FFAR1 (Free fatty acid receptor 1): listed by NicheNet v1; predicted
FFAR2 (Free fatty acid receptor 2): listed by NicheNet v1; predicted
FFAR3 (Free fatty acid receptor 3): listed by NicheNet v1; predicted
FPR2 (N-formyl peptide receptor 2): listed by NicheNet v1; predicted
GCGR (Glucagon receptor): listed by NicheNet v1; predicted
GHSR (Growth hormone secretagogue receptor type 1): listed by NicheNet v1; predicted
GNRHR (Gonadotropin-releasing hormone receptor): listed by NicheNet v1; predicted
GPR132 (Probable G protein-coupled receptor 132): listed by NicheNet v1; predicted
GPR17 (Uracil nucleotide/cysteinyl leukotriene receptor): listed by NicheNet v1; predicted
GPR4 (G protein-coupled receptor 4): listed by NicheNet v1; predicted
GPR65 (G protein-coupled receptor 65): listed by NicheNet v1; predicted
GPR68 (G protein-coupled receptor 68): listed by NicheNet v1; predicted
GPRC6A (G protein-coupled receptor family C group 6 member A): listed by NicheNet v1; predicted
GRM1 (Metabotropic glutamate receptor 1): listed by NicheNet v1; predicted
GRM5 (Metabotropic glutamate receptor 5): listed by NicheNet v1; predicted
GRPR (Gastrin-releasing peptide receptor): listed by NicheNet v1; predicted
HCRTR1 (Orexin/Hypocretin receptor type 1): listed by NicheNet v1; predicted
HCRTR2 (Orexin receptor type 2): listed by NicheNet v1; predicted
HRH1 (Histamine H1 receptor): listed by NicheNet v1; predicted
HTR2A (5-hydroxytryptamine receptor 2A): listed by NicheNet v1; predicted
HTR2B (5-hydroxytryptamine receptor 2B): listed by NicheNet v1; predicted
HTR2C (5-hydroxytryptamine receptor 2C): listed by NicheNet v1; predicted
KISS1R (KiSS-1 receptor): listed by NicheNet v1; predicted
LPAR1 (Lysophosphatidic acid receptor 1): listed by NicheNet v1; predicted
LPAR2 (Lysophosphatidic acid receptor 2): listed by NicheNet v1; predicted
LPAR3 (Lysophosphatidic acid receptor 3): listed by NicheNet v1; predicted
LPAR4 (Lysophosphatidic acid receptor 4): listed by NicheNet v1; predicted
LPAR5 (Lysophosphatidic acid receptor 5): listed by NicheNet v1; predicted
LPAR6 (Lysophosphatidic acid receptor 6): listed by NicheNet v1; predicted
LTB4R (Leukotriene B4 receptor 1): listed by NicheNet v1; predicted
LTB4R2 (Leukotriene B4 receptor 2): listed by NicheNet v1; predicted
MCHR1 (Melanin-concentrating hormone receptor 1): listed by NicheNet v1; predicted
NMBR (Neuromedin-B receptor): listed by NicheNet v1; predicted
NMUR1 (Neuromedin-U receptor 1): listed by NicheNet v1; predicted
NMUR2 (Neuromedin-U receptor 2): listed by NicheNet v1; predicted
NPSR1 (Neuropeptide S receptor): listed by NicheNet v1; predicted
NTSR1 (Neurotensin receptor type 1): listed by NicheNet v1; predicted
NTSR2 (Neurotensin receptor type 2): listed by NicheNet v1; predicted
OPN4 (Melanopsin): listed by NicheNet v1; predicted
OXTR (Oxytocin receptor): listed by NicheNet v1; predicted
P2RY1 (P2Y purinoceptor 1): listed by NicheNet v1; predicted
P2RY10 (Putative P2Y purinoceptor 10): listed by NicheNet v1; predicted
P2RY2 (P2Y purinoceptor 2): listed by NicheNet v1; predicted
P2RY6 (P2Y purinoceptor 6): listed by NicheNet v1; predicted
PROKR1 (Prokineticin receptor 1): listed by NicheNet v1; predicted
PROKR2 (Prokineticin receptor 2): listed by NicheNet v1; predicted
PTAFR (Platelet-activating factor receptor): listed by NicheNet v1; predicted
PTGER1 (Prostaglandin E2 receptor EP1 subtype): listed by NicheNet v1; predicted
PTGFR (Prostaglandin F2-alpha receptor): listed by NicheNet v1; predicted
TACR1 (Substance-P receptor): listed by NicheNet v1; predicted
TACR2 (Substance-K receptor): listed by NicheNet v1; predicted
TACR3 (Neuromedin-K receptor): listed by NicheNet v1; predicted
TBXA2R (Thromboxane A2 receptor): listed by NicheNet v1; predicted
TRHR (Thyrotropin-releasing hormone receptor): listed by NicheNet v1; predicted
UTS2R (Urotensin-2 receptor): listed by NicheNet v1; predicted
XCR1 (Chemokine XC receptor 1): listed by NicheNet v1; predicted